Signed pathway graph from BioCarta. Organism: Homo sapiens.

- CARM1 activates or gives rise to (+) p300/CBP
- p300/CBP activates or gives rise to (+) p300/CBP
- PKA activates or gives rise to (+) CREB1
- CBP/p300/CREB is a complex of p300/CBP, CREB1
- CBP/p300/CREB activates transcription of (+) SST; BCL2
- CBP/p300/CREB promotes (+) histone acetylation (process)
- RXR/RAR/Retinoid is a complex of RXR/RAR, Retinoids
- CBP/p300/ACTR/RXR/CARM1/RAR/retinoids is a complex of CARM1, NCOA3, p300/CBP, RXR/RAR/Retinoid
- CBP/p300/ACTR/RXR/CARM1/RAR/retinoids activates transcription of (+) Steroid receptor activated factors
- CBP/p300/ACTR/RXR/CARM1/RAR/retinoids promotes (+) histone methylation (process); histone acetylation (process)

Genes (5): BCL2, CARM1, CREB1, NCOA3, SST

Pathway: transcription regulation by methyltransferase of carm1